S15 regulon
Streptococcus equi subsp. zooepidemicus MGCS10565, RegPrecise 3

Biological process: Ribosome biogenesis
Regulator family: RF00114
Regulog: S15 - Streptococcaceae
Regulator type: RNA regulatory element
Size: 1 genes in 1 operons
Method: comparative genomics reconstruction; positions are relative to the first gene's start codon

Regulated operons:
- rpsO. Element: ACTTTTTCTTGGTTT... at -64 (score 30.1). Genes: rpsO (Sez_1758): SSU ribosomal protein S15p (S13e).
